OR10H5: pathway-derived functional interactions
Reactome functional interaction network. Organism: Homo sapiens.

OR10H5 is functionally linked, without direction, to [same complex, shared input] GNAL, GNB1, GNG13.